Possible Homo sapiens genes, matched automatically to the figure's text: MFN1, MFN2, PINK1, LRRK2, SNCA, PIAS2

Caption: Molecular mechanisms of mitochondrial dysfunction in PD. (1) imbalances in mitochondrial dynamics, where excessive fission (mediated by Fis1/Drp1) and impaired fusion disrupt organelle integrity; (2) impaired autophagy, evidenced by defective PINK1/Parkin-mediated mitophagy, leading to the accumulation of damaged mitochondria; (3) oxidative stress, manifested through respiratory chain damage (NADH/CoQ dysfunction), mtDNA mutations, and lipid/protein oxidation; (4) energy metabolism collapse, with reduced ATP production due to OXPHOS defects in both neurons and muscle; and (5) calcium dyshomeostasis, driven by LRRK2/PINK1 mutations and STAT-PIAS2 pathway disruption, which further exacerbates mitochondrial swelling and neuronal excitotoxicity. These interconnected mechanisms converge on dopaminergic neuron degeneration in the substantia nigra, while muscle-specific OXPHOS deficits (e.g., enzyme complex I/III reduction) contribute to systemic PD pathology. The JAK-STAT-PIAS2 axis and IFNβ-IFNAR signaling are highlighted as modulators of neuronal survival and inflammatory responses
Paper: Unraveling Parkinson's disease: The mystery of mitochondria and the role of aging. Tingting Liu, et al. Genes Dis. 2026 Mar;13(2). PMC12719679, F2
Pathway figure: Molecular mechanisms of mitochondrial dysfunction in PD
